Pentose phosphate pathway in Saccharopolyspora erythraea (strain ATCC 11635 / DSM 40517 / JCM 4748 / NBRC 13426 / NCIMB 8594 / NRRL 2338)

Class: Carbohydrate degradation

Sub-pathway: D-glyceraldehyde 3-phosphate and beta-D-fructose 6-phosphate from D-ribose 5-phosphate and D-xylulose 5-phosphate (non-oxidative stage)
Step 2 of 3: Transaldolase, gene tal (SACE_2159), UniProt A4FBP0, EC 2.2.1.2
  D-sedoheptulose 7-phosphate + D-glyceraldehyde 3-phosphate = D-erythrose 4-phosphate + beta-D-fructose 6-phosphate [RHEA:17053]
  Location: Cytoplasm
  Function: Transaldolase involved in the non-oxidative phase in the pentose phosphate pathway. Catalyzes the reversible conversion of sedoheptulose-7-phosphate and D-glyceraldehyde 3-phosphate into erythrose-4-phosphate and beta-D-fructose 6-phosphate. Transaldolase is important for the balance of metabolites in the pentose-phosphate pathway.
  Evidence for the pathway: by sequence model
